RUNDC3B (Homo sapiens): relations recorded in Comparative Toxicogenomics Database
Gene-to-gene relations here were derived automatically, often by joining two papers through a shared chemical. They need not mean that one gene acts on the other.

RUNDC3B has its expression controlled by NOG [PMID 27188386].
RUNDC3B is affected by 17beta-estradiol [PMID 31614463]; CGP 52608 [PMID 28238834]; Enterolactone [PMID 19167446]; O-methyleugenol [PMID 32234424]; Vitamin E [PMID 19244175]; Zinc deficiency [PMID 18356318]; aflatoxin B1 [PMID 19770486, 20106945, 21641981, 27153756]; all-trans-retinoic acid [PMID 23724009]; benzo[a]pyrene [PMID 19770486, 20106945, 21632981, 27901495, 32234424]; benzo[a]pyrene diol epoxide I [PMID 19150397, 20018196]; bisphenol A [PMID 31601247]; cadmium atom [PMID 24376830]; copper(II) sulfate [PMID 19549813]; coumarin [PMID 35688186]; coumestrol [PMID 19167446]; cyclosporin A [PMID 20106945, 25562108]; dorsomorphin [PMID 27188386]; fonofos [PMID 22847954]; formaldehyde [PMID 23649840]; mercury dibromide [PMID 26272509, 27188386]; methylmercury chloride [PMID 28001369]; naphthoquinone [PMID 23811387]; nickel atom [PMID 25583101]; p-chloromercuribenzoic acid [PMID 26272509, 27188386]; paracetamol [PMID 21420995, 33387578].
RUNDC3B is affected by parathion [PMID 22847954]; potassium chromate [PMID 22714537]; quercetin [PMID 21632981]; sunitinib [PMID 31533062]; temozolomide [PMID 31758290]; terbufos [PMID 22847954]; trichostatin A [PMID 24935251]; valproic acid [PMID 19101580, 23179753, 24383497, 24935251, 25192806, 25979313 and 5 more].
RUNDC3B is in a complex with RORA.